Pathway: riboflavin biosynthesis
Organism: Staphylococcus aureus (strain MW2)

Class: Cofactor biosynthesis

Sub-pathway: 2-hydroxy-3-oxobutyl phosphate from D-ribulose 5-phosphate
Step 1 of 1: Riboflavin biosynthesis protein RibBA, gene ribBA (MW1709), UniProt Q8NW14, EC 4.1.99.12, 3.5.4.25
  D-ribulose 5-phosphate = (2S)-2-hydroxy-3-oxobutyl phosphate + formate + H(+) [RHEA:18457]
  GTP + 4 H2O = 2,5-diamino-6-hydroxy-4-(5-phosphoribosylamino)-pyrimidine + formate + 2 phosphate + 3 H(+) [RHEA:23704]
  Cofactors: Mg(2+), Mn(2+), Zn(2+)
  Evidence for the pathway: by sequence model

Sub-pathway: 5-amino-6-(D-ribitylamino)uracil from GTP
Step 1 of 4: Riboflavin biosynthesis protein RibBA, gene ribBA (MW1709), UniProt Q8NW14, EC 4.1.99.12, 3.5.4.25
  D-ribulose 5-phosphate = (2S)-2-hydroxy-3-oxobutyl phosphate + formate + H(+) [RHEA:18457]
  GTP + 4 H2O = 2,5-diamino-6-hydroxy-4-(5-phosphoribosylamino)-pyrimidine + formate + 2 phosphate + 3 H(+) [RHEA:23704]
  Cofactors: Mg(2+), Mn(2+), Zn(2+)
  Function: Catalyzes the conversion of D-ribulose 5-phosphate to formate and 3,4-dihydroxy-2-butanone 4-phosphate.
  Function: Catalyzes the conversion of GTP to 2,5-diamino-6-ribosylamino-4(3H)-pyrimidinone 5'-phosphate (DARP), formate and pyrophosphate.
  Evidence for the pathway: by sequence model

Sub-pathway: riboflavin from 2-hydroxy-3-oxobutyl phosphate and 5-amino-6-(D-ribitylamino)uracil
Step 1 of 2: 6,7-dimethyl-8-ribityllumazine synthase, gene ribH (MW1708), UniProt P61597, EC 2.5.1.78
  (2S)-2-hydroxy-3-oxobutyl phosphate + 5-amino-6-(D-ribitylamino)uracil = 6,7-dimethyl-8-(1-D-ribityl)lumazine + phosphate + 2 H2O + H(+) [RHEA:26152]
  Function: Catalyzes the formation of 6,7-dimethyl-8-ribityllumazine by condensation of 5-amino-6-(D-ribitylamino)uracil with 3,4-dihydroxy-2-butanone 4-phosphate. This is the penultimate step in the biosynthesis of riboflavin.
  Evidence for the pathway: by sequence model
